Reaction: H2O + Deacetylcephalosporin C lactone <-> Substituted beta-amino acid (SABIO-RK)

Escherichia coli: beta-lactamase (EC 3.5.2.6), ampC (P00811). Source: Catalytic mechanism of active-site serine beta-lactamases: role of the conserved hydroxy group of the Lys-Thr(Ser)-Gly triad (PMID 8042993).
  - H2O + Deacetylcephalosporin C lactone => Substituted beta-amino acid
  - H2O + Deacetylcephalosporin C lactone => Substituted beta-amino acid; rate law Michaelis-Menten; recombinant; kcat/Km(Deacetylcephalosporin C lactone) 6.1e+06 ± 5e+05 M^-1 s^-1, kcat 113 ± 4 s^-1, Km(Deacetylcephalosporin C lactone) 1.86e-05 ± 1.4e-06 M